STAM2 (signal transducing adaptor molecule (SH3 domain and ITAM motif) 2)
Signalling relations curated in SPIKE. Organism: Homo sapiens.

Member of: STAM/STAM2 (family)
Upstream: JAK1 activates (+) STAM2 by phosphorylation [Pandey 2000, PMID 10993906]
Interacts with: L3MBTL2 (IP) [PMID 16189514, 16713569]; RNF11 (IP) [PMID 15231748, 16713569]; UBA52 (IP) [PMID 16713569]; UBC [PMID 12750381]; DAZAP2 (IP) [PMID 16189514, 16713569]; UBQLN4 (IP) [PMID 16713569]; JAK3 (IP) [PMID 16713569]; XRN1 (IP) [PMID 16713569]; JAK2 (IP) [PMID 16713569]; STAMBP (IP) [PMID 16189514, 16713569]; MYO1E (IP) [PMID 16713569]; HGS (IP) [PMID 15113837, 16189514, 16713569]; LCP2 [PMID 17235283]; USP8 (IP) [PMID 16713569]; TYK2 (IP) [PMID 16713569]; TSG101 (IP) [PMID 16713569]; EPS15 (IP) [PMID 16713569]; BLMH (IP) [PMID 16713569]; JAK1 (IP) [PMID 10993906, 16713569]; PLAA (IP) [PMID 16713569]